Cystic fibrosis transmembrane conductance regulator (gene CFTR, UniProt P13569, HMDBP02121, locus 7q31.2); also called ATP-binding cassette sub-family C member 7, CFTR, Channel conductance-controlling ATPase, cAMP-dependent chloride channel

Organism: Homo sapiens
EC: 5.6.1.6
Location: Multi-pass membrane protein; Early endosome membrane
General function: Involved in ATP binding
Specific function: Involved in the transport of chloride ions. May regulate bicarbonate secretion and salvage in epithelial cells by regulating the SLC4A7 transporter. Can inhibit the chloride channel activity of ANO1.
Domains: ABC_tran (PF00005), ABC_membrane (PF00664), CFTR_R (PF14396)

Associated metabolites:
Hydrogen carbonate; Chloride ion; Bumetanide (PMID 9886939); Glyburide (PMID 12202948, 12391048, 12407077, 14729151, 15365090); Ivacaftor (PMID 22293084); Adenosine triphosphate; Water; ADP; Phosphate

Pathways:
ABC transporters (map02010); Bile secretion (map04976); Gastric acid secretion (map04971); Pancreatic secretion (map04972); Vibrio cholerae infection (map05110)

Gene Ontology:
Biological process: response to drug; cellular response to hormone stimulus; response to estrogen stimulus; response to peptide hormone stimulus; bicarbonate transport; response to cytokine stimulus; lung development; water transport; cholesterol biosynthetic process; cholesterol transport; iodide transport; positive regulation of vasodilation; respiratory gaseous exchange; transepithelial chloride transport; vasodilation
Cellular component: protein complex; apical plasma membrane; basolateral plasma membrane; microvillus; chloride channel complex; cytoplasmic vesicle membrane; early endosome; early endosome membrane
Component: cell part; integral to membrane; intrinsic to membrane; membrane part; membrane
Function: anion channel activity; chloride channel activity; transmembrane transporter activity; atpase activity, coupled to transmembrane movement of substances; p-p-bond-hydrolysis-driven transmembrane transporter activity; primary active transmembrane transporter activity; active transmembrane transporter activity; atpase activity; ion channel activity; ion transmembrane transporter activity; substrate-specific transmembrane transporter activity; nucleoside binding; atp binding; adenyl ribonucleotide binding; adenyl nucleotide binding; purine nucleoside binding; transporter activity; hydrolase activity; catalytic activity; nucleotide binding; binding; nucleoside-triphosphatase activity; hydrolase activity, acting on acid anhydrides; pyrophosphatase activity; hydrolase activity, acting on acid anhydrides, in phosphorus-containing anhydrides
Molecular function: PDZ domain binding; chloride channel inhibitor activity; channel-conductance-controlling ATPase activity; ATP-binding and phosphorylation-dependent chloride channel activity; ATP binding
Process: transport; establishment of localization; ion transport; transmembrane transport

References:
PMID 19413330, PMID 12690205, PMID 17053785, PMID 12853948, PMID 18987736, PMID 12403779, PMID 11304524, PMID 2475911, PMID 1710598, PMID 1377674, PMID 7518437, PMID 9385646, PMID 10766763, PMID 11707463, PMID 15247260, PMID 1378801, PMID 12913074, PMID 12588899, PMID 19398555, PMID 9517543, PMID 1284534, PMID 1695717, PMID 2236053, PMID 1710600, PMID 1284466, PMID 1284468, PMID 1284530, PMID 1284529, PMID 7680525, PMID 7683628, PMID 7683954, PMID 7505694, PMID 7504969, PMID 7522211, PMID 7513296, PMID 7525450, PMID 7520022, PMID 7524913, PMID 7524909, PMID 7517264, PMID 8081395, PMID 7529962, PMID 7539342, PMID 7544319, PMID 8522333, PMID 7537150, PMID 7541273, PMID 7581407, PMID 7543567, PMID 7541510, PMID 8800923, PMID 8829633, PMID 8723693, PMID 8723695, PMID 8956039, PMID 9067761, PMID 9101301, PMID 9222768, PMID 9375855, PMID 9401006, PMID 9443874, PMID 9521595, PMID 9921909, PMID 9736778, PMID 9482579, PMID 9554753, PMID 9452048, PMID 9452054, PMID 9452073, PMID 10651488, PMID 10094564